SHH3, protein SHH3 (Saccharomyces cerevisiae S288c)
===================================================

Lipid-related gene in the LIPID MAPS Proteome Database (LMP007480). Gene ID 855145. UniProt Q04487.

Synonyms: -
Disruption Phenotype: Does not affect SDH or TIM22 complex formation
Disruption Phenotype: Does not affect SDH or TIM22 complex formation. {ECO:0000269 PubMed:22152483}.
Function: Homolog of SDH3, but seems not to be a stoichiometric subunit of either the succinate dehydrogenase (SDH) complex or the mitochondrial inner membrane translocase TIM22 complex
Function: Homolog of SDH3, but seems not to be a stoichiometric subunit of either the succinate dehydrogenase (SDH) complex or the mitochondrial inner membrane translocase TIM22 complex. {ECO:0000303 PubMed:22152483}.
Similarity: Belongs to the cytochrome b560 family
Similarity: Belongs to the cytochrome b560 family. {ECO:0000305}.
Subcellular Location: Mitochondrion inner membrane {ECO:0000250 UniProtKB:P33421}; Multi-pass membrane protein {ECO:0000255}.
Subcellular Location: Mitochondrion inner membrane ; Multi-pass membrane protein .
KEGG pathways: Biosynthesis of secondary metabolites; Carbon metabolism; Citrate cycle, second carbon oxidation, 2-oxoglutarate => oxaloacetate; Citrate cycle (TCA cycle); Citrate cycle (TCA cycle, Krebs cycle); Metabolic pathways; Oxidative phosphorylation; Succinate dehydrogenase (ubiquinone)
Reactome pathways: Citric acid cycle (TCA cycle); Metabolism; Pyruvate metabolism and Citric Acid (TCA) cycle; Respiratory electron transport; Respiratory electron transport, ATP synthesis by chemiosmotic coupling, and heat production by uncoupling proteins.; The citric acid (TCA) cycle and respiratory electron transport
GO function: electron carrier activity (IEA); metal ion binding (IEA); quinone binding (IEA); succinate dehydrogenase activity (IEA)
GO process: tricarboxylic acid cycle (IEA)
GO component: integral component of membrane (IEA); mitochondrial inner membrane (IEA); succinate dehydrogenase complex (IEA)
Domains: Succ_DH_Fumarate_Rdtase_TM-su; Succ_DH_cyt_bsu_CS; Succ_DH_cytb556